Automatic matches of the figure's words to Homo sapiens gene names (unchecked): MMP9, MMP2, MTOR

Caption: Hyperglycemia increases TGF-β signaling through two proposed mechanisms (red dashed arrows). Glucose overabundance led to increased cell surface levels of TβRI and RII as well as activation and processing of latent TGF-β by MMP-2 and MMP-9. Cellular hypertrophy is caused by Smad-independent activation of the PI3K/Akt/mTOR pathway.
Paper: TGF-β: A New Role for an Old AktTOR. Pankuri Goraksha-Hicks, et al. Dev Cell. 2009 Jul;17(1):6-8. PMC2789270, F1
Pathway figure: TGFB: A New Role for an Old AktTOR
